NCKAP1L: pathway-derived functional interactions
Reactome functional interaction network. Organism: Homo sapiens.

- NCKAP1L is acted on by [catalysis] ABL1, MAPK1, MAPK3.
- NCKAP1L is acted on by [expression control] HDAC2, SPI1.
- NCKAP1L is functionally linked, without direction, to [same complex, shared input] ACTB, ACTG1, ACTR2, ACTR3, ARPC1A, ARPC1B, ARPC2, ARPC3, ARPC4, ARPC5, BAIAP2, RAC1, RAC3.
- NCKAP1L is functionally linked, without direction, to [same complex] ABI1, BRK1, CYFIP1, CYFIP2, NCKAP1, WASF1, WASF2.